Pathway figure: The physiological and metabolic landscape of Melainabacteria
Paper: The human gut and groundwater harbor non-photosynthetic bacteria belonging to a new candidate phylum sibling to Cyanobacteria. Sara C Di Rienzi, et al. eLife. 2013;2:e01102. PMC3787301, F4
Possible Homo sapiens genes, matched automatically to the figure's text: AIP, CIT, MALL

Caption: Metabolic predictions for Melainabacteria based on genes identified in . Genes in pathways detected in the genomes of the subsurface and at least one gut genome (white box), only in the subsurface genome (grey box), only in at least one gut genome (orange box), and genes missing from pathways in all genomes (red box). Glycolysis proceeds via the canonical Embden-Meyerhof-Parnas (EMP) pathway with the exception of fructose-6-phosphate 1-phosphotransferase (EC:2.7.1.90, gene 3). Names of pathways and fermentation end-products are bolded and ATP generated by substrate-level phosphorylation are noted. All Melainabacteria genomes sampled lack electron transport chain components (including cytochromes (Cyto), succinate dehydrogenase (sdh), flavins, quinones), terminal respiratory oxidases or reductases, and photosystem I or II (PS1, PS2). The genomes also lack a complete TCA cycle (absent enzymes noted by red boxes), with the TCA enzymes instead linked to the fermentation of amino acids and organic acids denoted (pathways, blue arrows). Ferredoxin (Fd, green text) is important for hydrogen (H2) production via hydrogenases (yellow background box). Proton translocation mechanisms (green background box) may be achieved by the activity of trimeric oxaloacetate (OAA) decarboxylase and sodium-hydrogen antiporter, pyrophosphate (PPi) hydrolysis with pyrophosphatases, 11 subunit NADH dehydrogenase, and an annotated NiFe hydrogenase (green enzyme). Annotations for the gene numbers are in . The complete metabolic comparison of the Melainabacteria can be accessed at http://ggkbase.berkeley.edu/genome_summaries/81-MEL-Metabolic-Overview-June2013.DOI: http://dx.doi.org/10.7554/eLife.01102.01010.7554/eLife.01102.011Figure 4—source data 1.Examination of enzymes (steps) in near-complete KEGG based modules shared among or unique to subsurface ACD20 and gut Melainabacteria genomes MEL.A1, MEL.B1, and MEL.B2.Analysis is based on the KEGG Module database ().DOI: http://dx.doi.org/10.7554/eLife.01102.01110.7554/eLife.01102.012Figure 4—source data 2.Gene annotations corresponding to the numbers in .If the gene occurs in both the ACD20 and gut genomes, the reported annotation is based on ACD20.DOI: http://dx.doi.org/10.7554/eLife.01102.012
